Text mining of the figure suggests these Homo sapiens genes: GDF9, BMP15, SMAD2, SMAD3, SMAD5, SMAD1, PTGS2, GREM1, HAS2

Caption: Potential intrafollicular predictors and regulators of oocyte quality within the oocyte–somatic cell regulatory loop. Oocyte-secreted factors (GDF9, BMP15, FGF8B and other unknown factors) can act on the adjacent cumulus cells via SMAD2/3, SMAD1/5/8 or other pathways to induce the expression of genes from a variety of categories (e.g. cumulus expansion-related genes Has2 and Ptgs2). Some of the markers may be indirect and reliable parameters to assess oocyte competence. The oocyte-produced factors can regulate numerous cumulus cell functions such as cumulus expansion, apoptosis, metabolism (glycolysis and cholesterol synthesis), and these functions are critical in the development of oocyte competence. It is unclear whether oocyte-secreted factors can signal through autocrine pathway to regulate oocyte function. GDF9, growth differentiation factor 9; BMP15, bone morphogenetic protein 15; FGF8B, fibroblast growth factor 8B; Has2, hyaluronan synthase 2; Ptgs2, prostaglandin-endoperoxide synthase 2; Grem1, gremlin 1.
Paper: Revisiting oocyte–somatic cell interactions: in search of novel intrafollicular predictors and regulators of oocyte developmental competence. Qinglei Li, et al. Mol Hum Reprod. 2008 Dec;14(12):673-678. PMC2639448, F1
Pathway figure: Intrafollicular predictors and regulators of oocyte quality within the oocyte–somatic cell regulatory loop
